naproxen glucuronide
Homo sapiens, Comparative Toxicogenomics Database, MeSH C430408

Effects on cell and tissue processes:
- naproxen glucuronide results in increased protein modification process, in Microsomes, Liver (PMID 26528891)
